EC 3.4.24.36: leishmanolysin (BRENDA) (part 2 of 2)

Source tissue:
- MSP multiple forms expression analysis during parasite life stages, overview; Leishmania chagasi [Hsiao 2008]
- amastigote; Leishmania amazonensis, Leishmania major, Leishmania donovani [Bouvier 1995, Lynn 2011, Contreras 2010]
- amastigote (axenic amastigotes from Leishmania mexicana pifanoi grown under macrophage-free conditions); Leishmania mexicana pifanoi [Chaudhuri 1989]
- amastigote (enzymes from promastigotes and amastigotes are not identical but immunologically related); Leishmania amazonensis, Leishmania mexicana pifanoi [Chaudhuri 1989]
- amastigote (expresses the genes MSPL and MSPC); Leishmania chagasi [Hsiao 2008]
- amastigote (isolated from the spleens of infected hamsters and transformed to promastigotes at 26°C); Leishmania chagasi [Yao 2007]
- epimastigote; Trypanosoma rangeli [Ferreira 2010]
- promastigote; Leishmania sp., Leishmania amazonensis, Leishmania major, Leishmania infantum, Leishmania chagasi, Herpetomonas pessoai, Leishmania donovani, Leishmania mexicana, Leishmania tropica, Leishmania donovani donovani, Leishmania braziliensis, Leishmania panamensis, Leishmania guyanensis, Leishmania mexicana venezuelensis [Bouvier 1990, Bouvier 1995, Porter-Kelley 2007, Yao 2007, Pereira 2010, Lynn 2011, Contreras 2010, Marshall 2018, Murase 2018, Arango Duque 2019]
- promastigote (enzymes from promastigotes and amastigotes are not identical but immunologically related); Leishmania amazonensis, Leishmania mexicana pifanoi [Chaudhuri 1989]
- promastigote (expresses the genes MSPS, MSPL, and two forms of MSPC); Leishmania chagasi [Hsiao 2008]
- promastigote (lipophosphoglycan-deficient stationary phase promastigote); Leishmania major [Schlagenhauf 1995]
- promastigote (proteins from exosomes released by Leishmania infantum promastigotes); Leishmania infantum, Leishmania mexicana [Marshall 2018]

Post-translational modification:
- glycoprotein; Leishmania amazonensis, Leishmania mexicana pifanoi [Chaudhuri 1989]
- glycoprotein (1-8% carbohydrate); Leishmania major [Schlagenhauf 1995]
- glycoprotein (most MSPs in promastigotes are N-glycosylated, while in amastigotes they are not); Leishmania chagasi [Hsiao 2008]
- glycoprotein (posttranslational modifications of enzyme isoforms include N-glycosylation, GPI anchor addition and phosphorylation); Leishmania chagasi [Yao 2004]
- phosphoprotein (posttranslational modifications of enzyme isoforms include N-glycosylation, GPI anchor addition and phosphorylation); Leishmania chagasi [Yao 2004]

Variants:
- Leishmaina major gp63ko strain has all seven gp63 genes deleted. In general these ko parasites show a decreased virulence, but are still able to cause significant footpad swelling. Proliferation of interleukin-2-activated purified natural killer cells is suppressed after exposure to the wild-type but not to gp63ko promastigotes. gp63ko Leishmaina major induces no natural killer cell proliferation when natural killer cells are co-cultured with peripheral blood mononuclear cells populations such as CD14+ monocytes or T cells; Leishmania major [Lieke 2008]
- construction of several truncation mutants, deletion of about 180-211 amino acids, DELTA420 and DELTA389, from the C-terminal region results in approximately 50% reduction in residual activitycompared to the wild-type enzyme; Leishmania donovani donovani [Mazumder 2010]
- enzyme-deficient transfectants due to expression of enzyme antisense mRNA show increased generation time, altered cell morphology, accumulation of cells in G2/M phase of cell cycle, and increased numbers of binucleate cells with one or two kinetoplasts. Growth of transfectants can be stimulated by addition of a fusion protein containing the fibronectin-like SRYD motif and the zinc-binding domain of enzyme; Leishmania donovani [Pandey 2004]
- leishmanolysin-knock out mutants show a substantially higher sensitivity to inhibitors and their antileishmanial activity, such as members of the alpha- and phi-defensins, magainins and cathelicidins, pexiganan-treatment of knock out mutants induces disruption of surface-membrane permeability and expression of features of apoptosis including smaller cell size, loss of mitochondrial membrane potential, exposure of surface phosphatidyl serine as well as induction of caspase 3/7 activity, phenotype and pexiganan cleavage products generated by leishmanolysin degradation, overview; Leishmania major [Kulkarni 2006]
- preparation of active enzyme immobilized by glutaraldehyde; Leishmania amazonensis [Porter-Kelley 2007]
- F448V (site-directed mutagenesis, the mutant shows activity similar to the wild-type enzyme); Leishmania donovani donovani [Mazumder 2010]
- F448Y (site-directed mutagenesis, the mutant shows activity similar to the wild-type enzyme); Leishmania donovani donovani [Mazumder 2010]
- S446A (site-directed mutagenesis, the mutant shows 50% reduced activity and altered kinetics compared to the wild-type enzyme); Leishmania donovani donovani [Mazumder 2010]
- S446T (site-directed mutagenesis, the mutant shows activity similar to the wild-type enzyme); Leishmania donovani donovani [Mazumder 2010]

Subunits:
- gp63 contains a 590 amino acids precursor protein consisting of an NH2-terminal signal peptide of 39 amino acids for membrane targeting, a pro region of 48 amino acids, the mature protein of 478 amino acids containing glycosylation and putative catalytic sites, and a COOH-terminal signal peptide of 25 amino acids for GPI attachment; Leishmania donovani [Razzazan 2008]
- homology modeling and structure-function relationship of GP63, overview; Leishmania donovani donovani [Mazumder 2010]
- masses of isoforms from stationary phase are 58000 to 63000 Da, SDS-PAGE; Leishmania chagasi [Yao 2004]
- x * 52000, Leishmania major, deglycosylated enzyme, x * 53200, Leishmania major, deglycosylated enzyme, SDS-PAGE; Leishmania major [Schlagenhauf 1995]
- x * 59177, MSPC, sequence calculation, x * 51689, MSPS, sequence calculation, x * 51674, MSPL, sequence calculation; Leishmania chagasi [Hsiao 2008]
- x * 62950, calculated; Leishmania donovani [Razzazan 2008]
- x * 66000, SDS-PAGE; Herpetomonas pessoai [Pereira 2010]

Molecular weight:
- microheterogeneity in MW and charge; Leishmania major [Schlagenhauf 1995]
- 51674 Da (x * 59177, MSPC, sequence calculation, x * 51689, MSPS, sequence calculation, x * 51674, MSPL, sequence calculation); Leishmania chagasi [Hsiao 2008]
- 51689 Da (x * 59177, MSPC, sequence calculation, x * 51689, MSPS, sequence calculation, x * 51674, MSPL, sequence calculation); Leishmania chagasi [Hsiao 2008]
- 52000 Da (x * 52000, Leishmania major, deglycosylated enzyme, x * 53200, Leishmania major, deglycosylated enzyme, SDS-PAGE); Leishmania major [Schlagenhauf 1995]
- 52570 Da (Leishmania major, calculated from nucleotide sequence plus carbohydrate core of GPI anchor); Leishmania major [Schlagenhauf 1995]
- 53200 Da (x * 52000, Leishmania major, deglycosylated enzyme, x * 53200, Leishmania major, deglycosylated enzyme, SDS-PAGE); Leishmania major [Schlagenhauf 1995]
- 59177 Da (x * 59177, MSPC, sequence calculation, x * 51689, MSPS, sequence calculation, x * 51674, MSPL, sequence calculation); Leishmania chagasi [Hsiao 2008]
- 62950 Da (x * 62950, calculated); Leishmania donovani [Razzazan 2008]
- 63000 Da (SDS-PAGE); Leishmania major [Corradin 1999]
- 66000 Da (x * 66000, SDS-PAGE); Herpetomonas pessoai [Pereira 2010]

pH optimum:
- isoelectric pattern, microheterogeneity in MW and charge; Leishmania major [Schlagenhauf 1995]
- 4 (promastigote enzyme); Leishmania amazonensis [Chaudhuri 1989]
- 4.7-4.8 (assay at); Leishmania amazonensis [Porter-Kelley 2007]
- 5.5 (amastigote MSPS); Leishmania chagasi [Hsiao 2008]
- 5.5-6 (soluble amastigote enzyme, Leishmania mexicana); Leishmania major [Bouvier 1995]
- 6; Herpetomonas pessoai [Pereira 2010]
- 6-8 (promastigote MSPS); Leishmania chagasi [Hsiao 2008]
- 6-9; Leishmania major [Corradin 1999, Schlagenhauf 1998]
- 7-8.5 (Leu-Ile-Ala-Tyr-Leu-Lys-Lys-Ala-Thr as substrate); Leishmania sp. [Bouvier 1990]
- 7.2-7.5 (assay at); Leishmania donovani donovani [Mazumder 2010]
- 7.5-10 (azocasein as substrate); Leishmania sp. [Bouvier 1990]

pH range:
- the surface metallopeptidase is active at a broad spectrum of pH; Herpetomonas pessoai [Pereira 2010]
- 4.7-11.7 (about half-maximal activity at pH 4.7 and 11.7, azocasein as substrate); Leishmania sp. [Bouvier 1990]
- 5-11; Leishmania major [Corradin 1999]
- 5.3-9.5 (about half-maximal activity at pH 5.3 and 9.5, Leu-Ile-Ala-Tyr-Leu-Lys-Lys-Ala-Thr as substrate); Leishmania sp. [Bouvier 1990]

Temperature optimum:
- 37 °C; Herpetomonas pessoai [Pereira 2010]
- 37 °C (assay at); Leishmania amazonensis, Leishmania mexicana pifanoi, Leishmania sp., Leishmania major, Leishmania donovani donovani [Chaudhuri 1989, Bouvier 1990, Bouvier 1995, Porter-Kelley 2007, Mazumder 2010]
- 60 °C; Leishmania amazonensis, Leishmania mexicana pifanoi [Chaudhuri 1989]

pI:
- pI-values of isoforms from stationary phase are 5.2 to 6.1; Leishmania chagasi [Yao 2004]
- 5.32 (MSPC); Leishmania chagasi [Hsiao 2008]
- 5.65 (MSPS and MSPL); Leishmania chagasi [Hsiao 2008]
- 5.8-6.7 (8 different bands of isozymes within this range); Leishmania chagasi [Yao 2007]
- 6.4 (calculated); Leishmania donovani [Razzazan 2008]

pH stability:
- 4-11 (at least 30 min stable); Leishmania sp. [Bouvier 1990]

Stability:
- Resistant to proteolytic degradation; Leishmania major [Schlagenhauf 1995]

Storage:
- 4°C, 20 mg enzyme/ml, in 10 mM Tris-HCl buffer, pH 8, 0.02% w/v NaN3, prolonged periods of time; Leishmania major [Schlagenhauf 1995]

Crystal structure:
- homology modeling based on the structure of Leishmania major gp63. The protein consists of the N-terminal, central and C-terminal domain; Leishmania donovani [Razzazan 2008]
- Leishmania major, crystallographic parameters; Leishmania major [Schlagenhauf 1995]
- molecular dynamics simulation of enzyme in water. Upon solvation, enzyme undergoes a sharp structural relaxation with respect to the crystal structure. Fingerprint fluctuations of enzyme are characterized by the motion of a large part of the N-terminal domain, which is also involved in substrate recognition and proenzyme activation. Residues involved in interdomain binding are highly conserved; Leishmania major [Bianchini 2006]
- monoclinic crystals, space group C2 with a : 107.2 A, b : 90.6 A, c : 70.6 A, and tetragonal crystals, space group P4(1)2(1)2(1), a : b : 63.6 A, c : 251.4 A; Leishmania major [Schlagenhauf 1998]

Cloning:
- construction of full-length gp63 gene in mammalian pcDNA3.1 (2/2) expression vector, expression in CHO cells and of His-tagged protein in Escherichia coli BL21 (DE3) pLysS; Leishmania donovani [Mazumder 2011]
- DNA and amino acid sequence determination, analysis and comparison, overexpression in Escherichia coli strain BL21 (DE3) pLysS; Leishmania donovani donovani [Mazumder 2010]
- expressed in Escherichia coli JM109(DE3); Leishmania major [Corradin 1999]
- expression in Escherichia coli; Leishmania major [Badiee 2009]
- genes gp63, DNA and amino acid sequence determination and analysis, sequence analysis and identification of homologues of major surface protease genes and sequence comparisons, phylogenetic analysis; Trypanosoma rangeli [Ferreira 2010]

Purification:
- lipophosphoglycan deficient LRC-L119 promastigotes; Leishmania major [Bouvier 1995]
- native enzyme from promastigotes by immunoprecipitation; Leishmania amazonensis [Porter-Kelley 2007]
- promastigotes, monoclonal affinity purification; Leishmania amazonensis [Chaudhuri 1989]
- recombinant enzyme from Escherichia coli strain BL21 (DE3) pLysS by nickel affinity chromatography and ultrafiltration; Leishmania donovani donovani [Mazumder 2010]
- recombinant His-tagged full-length gp63 from Escherichia coli BL21 (DE3) by nickel affinity chromatography; Leishmania donovani [Mazumder 2011]

Application:
- medicine (DNA/DNA, DNA/protein and protein/protein based vaccination using gp63 against Leishmania donovani inducing immune responses and conferred protection against challenge infection, humural responses, quantitative overview); Leishmania donovani [Mazumder 2011]
- medicine (enzyme plays a key role during infection of humans with Leishmania parasites, inhibitors may aid the development of drugs); Leishmania major [Schlagenhauf 1998]
- medicine (parasite virulence is not simply correlated with the activity of enzyme. Enzyme plays a significant role in association with other surface molecules, especially lipophosphoglycan. Overexpression of enzyme can compensate lipophosphoglycan defect in the vertebrate host but in sand flies both molecules fulfill quite different functions); Leishmania major [Sadlova 2006]
- medicine (the endoplasmic reticulum and the Golgi hinderes the exit of GP63 metalloprotease from the parasitophorous vacuole and dampens the cleavage of host proteins by GP63); Leishmania major [Arango Duque 2019]
- medicine (the monitoring of host MMPs levels and GP63 in Leishmania isolated from host samples can be used on the laboratory routine to predict the prognostic and treatment efficacy of American tegumentary leishmaniasis); Leishmania braziliensis, Leishmania panamensis, Leishmania mexicana, Leishmania guyanensis, Leishmania mexicana venezuelensis [Murase 2018]
- pharmacology (cationic distearoyl phosphatidylcholine liposomes, used as vaccine adjuvant with the immunodominant 63 kDa glycoprotein of promastigotes, induce significant protection against progressive visceral leishmaniasis in susceptible BALB/c mice. gp63 used without adjuvant elicits partial protection but in association with liposomes exhibits marked resistance in both the livers and spleens of the mice challenged 10 days after the last vaccination. The protective efficacy of liposomal gp63 vaccination is dose dependent, with 2.5 microg of protein showing optimal protection. Mice challenged 12 weeks after immunization are still protected, and a mixed Th1/Th2 response has been induced following immunization); Leishmania donovani [Bhowmick 2008]
- pharmacology (immunization of female BALB/c mice with negatively, positively charged or neutral liposomes encapsulated with rgp63, rgp63 in soluble form. The group of mice immunized with recombinant gp63 encapsulated in neutral liposomes shows a significantly smaller footpad swelling upon challenge with Leishmania major compared with positively or negatively charged liposomes. The mice immunized with neutral liposomes show the lowest splenic parasite burden, the highest IgG2a/IgG1 ratio and IFN-gamma production and the lowest IL-4 level compared to the other groups. The results indicate that a Th1 type of immune response is induced in mice immunized with neutral liposomes more efficiently than positively charged liposomes and conversely negatively charged liposomes induce a Th2 type of immune response); Leishmania major [Badiee 2009]

Names used:
- 66 kDa surface metallopeptidase; Herpetomonas pessoai [Pereira 2010]
- glycoprotein 63; Leishmania braziliensis, Leishmania panamensis, Leishmania mexicana, Leishmania guyanensis, Leishmania mexicana venezuelensis [Murase 2018]
- Glycoprotein gp63; Leishmania donovani [Mazumder 2011]
- gp63; Leishmania major, Leishmania chagasi, Leishmania sp., Trypanosoma rangeli, Leishmania donovani donovani, Leishmania donovani, Leishmania infantum, Leishmania mexicana, Leishmania amazonensis, Leishmania tropica, Leishmania braziliensis, Leishmania panamensis, Leishmania guyanensis, Leishmania mexicana venezuelensis [Corradin 1999, Schlagenhauf 1998, Yao 2007, Hsiao 2008, Gomez 2009, Ferreira 2010, Mazumder 2010, Mazumder 2011, Contreras 2010, Marshall 2018, Murase 2018]
- GP63 metalloprotease; Leishmania major [Arango Duque 2019]
- GP63 surface metalloprotease; Leishmania major [Lynn 2011]
- GP63 virulence protein; Leishmania braziliensis [Castro Neto 2019]
- Leishmania surface metalloprotease; Leishmania major [Corradin 1999]
- leishmanolysin-like molecule; Herpetomonas pessoai [Pereira 2010]
- major surface protease; Leishmania chagasi, Trypanosoma rangeli [Yao 2005, Yao 2007, Hsiao 2008, Ferreira 2010]
- major surface-metalloprotease; Leishmania major [Kulkarni 2006]
- metalloprotease GP63; Leishmania braziliensis [Castro Neto 2019]
- MSP; Leishmania chagasi, Trypanosoma rangeli, Leishmania major, Leishmania donovani, Leishmania infantum, Leishmania mexicana, Leishmania amazonensis, Leishmania tropica, Leishmania donovani donovani [Yao 2005, Yao 2007, Hsiao 2008, Ferreira 2010, Marshall 2018]
- Promastigote surface protease; Leishmania sp. [Bouvier 1990]
- protective surface protease; Leishmania amazonensis [Porter-Kelley 2007]
- surface leishmanolysin-like molecule; Herpetomonas pessoai [Pereira 2010]
- surface protease GP63; Leishmania sp. [Gomez 2009]
- surface protein GP63; Leishmania donovani [Contreras 2010]
- surface proteinase GP63; Leishmania donovani donovani [Mazumder 2010]
- virulence factor major surface protease; Leishmania major, Leishmania donovani, Leishmania chagasi, Leishmania infantum, Leishmania mexicana, Leishmania amazonensis, Leishmania tropica, Leishmania donovani donovani [Marshall 2018]

References:
[Chaudhuri 1989] Chaudhuri, G.; Chaudhuri, M.; Pan, A.; Chang, K.P. Surface acid proteinase (gp63) of Leishmania mexicana. A metalloenzyme capable of protecting liposome-encapsulated proteins from phagolysosomal degradation by macrophages (1989), J. Biol. Chem., 264, 7483-7489.
[Bouvier 1990] Bouvier, J.; Schneider, P.; Etges, R.; Bordier, C. Peptide substrate specificity of the membrane-bound metalloprotease of Leishmania (1990), Biochemistry, 29, 10113-10119.
[Schlagenhauf 1995] Schlagenhauf, E.; Etges, R.; Metcalf, P. Crystallization and preliminary X-ray diffraction studies of leishmanolysin, the major surface metalloproteinase from Leishmania major (1995), Proteins Struct. Funct. Genet., 22, 58-66.
[Bouvier 1995] Bouvier, J.; Schneider, P.; Etges, R. Leishmanolysin: surface metalloproteinase of Leishmania (1995), Methods Enzymol., 248, 614-633.
[Corradin 1999] Corradin, S.; Ransijn, A.; Corradin, G.; Roggero, M.A.; Schmitz, A.A.; Schneider, P.; Mauel, J.; Vergeres, G. MARCKS-related protein (MRP) is a substrate for the Leishmania major surface protease leishmanolysin (gp63) (1999), J. Biol. Chem., 274, 25411-25418.
[Schlagenhauf 1998] Schlagenhauf, E.; Etges, R.; Metcalf, P. The crystal structure of the Leishmania major surface proteinase leishmanolysin (gp63) (1998), Structure, 6, 1035-1046.
[Sadlova 2006] Sadlova, J.; Volf, P.; Victoir, K.; Dujardin, J.C.; Votypka, J. Virulent and attenuated lines of Leishmania major: DNA karyotypes and differences in metalloproteinase GP63 (2006), Folia Parasitol., 53, 81-90.
[Pandey 2004] Pandey, S.; Chakraborti, P.; Sharma, R.; Bandyopadhyay, S.; Sarkar, D.; Adhya, S. Involvement of Leishmania donovani major surface glycoprotein gp63 in promastigote multiplication (2004), J. Biosci., 29, 15-22.
[Yao 2004] Yao, C.; Luo, J.; Storlie, P.; Donelson, J.E.; Wilson, M.E. Multiple products of the Leishmania chagasi major surface protease (MSP or GP63) gene family (2004), Mol. Biochem. Parasitol., 135, 171-183.
[Yao 2005] Yao, C.; Luo, J.; Hsiao, C.; Donelson, J.E.; Wilson, M.E. Internal and surface subpopulations of the major surface protease (MSP) of Leishmania chagasi (2005), Mol. Biochem. Parasitol., 139, 173-183.
[Bianchini 2006] Bianchini, G.; Bocedi, A.; Ascenzi, P.; Gavuzzo, E.; Mazza, F.; Aschi, M. Molecular dynamics simulation of Leishmania major surface metalloprotease GP63 (leishmanolysin) (2006), Proteins, 64, 385-390.
[Porter-Kelley 2007] Porter-Kelley, J.; Seay, M.; Singh, P.K.; Chaudhuri, G. Bio-available Zn2+ in the growth medium as a cue for Leishmania to express its protective surface protease (2007), Ann. Trop. Med. Parasitol., 101, 89-93.
[Yao 2007] Yao, C.; Donelson, J.E.; Wilson, M.E. Internal and surface-localized major surface proteases of Leishmania spp. and their differential release from promastigotes (2007), Eukaryot. Cell, 6, 1905-1912.
[Hsiao 2008] Hsiao, C.C.; Yao, C.; Storlie, P.; Donelson, J.E.; Wilson, M.E. The major surface protease (MSP or GP63) in the intracellular amastigote stage of Leishmania chagasi (2008), Mol. Biochem. Parasitol., 157, 148-159.
[Kulkarni 2006] Kulkarni, M.M.; McMaster, W.R.; Kamysz, E.; Kamysz, W.; Engman, D.M.; McGwire, B.S. The major surface-metalloprotease of the parasitic protozoan, Leishmania, protects against antimicrobial peptide-induced apoptotic killing (2006), Mol. Microbiol., 62, 1484-1497.
[Razzazan 2008] Razzazan, A.; Saberi, M.R.; Jaafari, M.R. Insights from the analysis of a predicted model of gp63 in Leishmania donovani (2008), Bioinformation, 3, 114-118.
[Lieke 2008] Lieke, T.; Nylen, S.; Eidsmo, L.; McMaster, W.R.; Mohammadi, A.M.; Khamesipour, A.; Berg, L.; Akuffo, H. Leishmania surface protein gp63 binds directly to human natural killer cells and inhibits proliferation (2008), Clin. Exp. Immunol., 153, 221-230.
[Badiee 2009] Badiee, A.; Jaafari, M.R.; Khamesipour, A.; Samiei, A.; Soroush, D.; Kheiri, M.T.; Barkhordari, F.; McMaster, W.R.; Mahboudi, F. The role of liposome charge on immune response generated in BALB/c mice immunized with recombinant major surface glycoprotein of Leishmania (rgp63) (2009), Exp. Parasitol., 121, 362-369.
[Bhowmick 2008] Bhowmick, S.; Ravindran, R.; Ali, N. gp63 in stable cationic liposomes confers sustained vaccine immunity to susceptible BALB/c mice infected with Leishmania donovani (2008), Infect. Immun., 76, 1003-1015.
[Pereira 2010] Pereira, F.M.; Dias, F.A.; Elias, C.G.; dAvila-Levy, C.M.; Silva, C.S.; Santos-Mallet, J.R.; Branquinha, M.H.; Santos, A.L. Leishmanolysin-like molecules in Herpetomonas samuelpessoai mediate hydrolysis of protein substrates and interaction with insect (2010), Protist, 161, 589-602.
[Gomez 2009] Gomez, M.A.; Contreras, I.; Halle, M.; Tremblay, M.L.; McMaster, R.W.; Olivier, M. Leishmania GP63 alters host signaling through cleavage-activated protein tyrosine phosphatases (2009), Sci. Signal., 2, ra58.
[Ferreira 2010] Ferreira, K.A.; Ruiz, J.C.; Dias, F.C.; Lages-Silva, E.; Tosi, L.R.; Ramirez, L.E.; Pedrosa, A.L. Genome survey sequence analysis and identification of homologs of major surface protease (gp63) genes in Trypanosoma rangeli (2010), Vector Borne Zoonotic Dis., 10, 847-853.
[Mazumder 2010] Mazumder, S.; Ganguly, A.; Ali, N. The effect of C-terminal domain deletion on the catalytic activity of Leishmania donovani surface proteinase GP63: Role of Ser446 in proteolysis (2010), Biochimie, 92, 1876-1885.
[Lynn 2011] Lynn, M.A.; Kindrachuk, J.; Marr, A.K.; Jenssen, H.; Pante, N.; Elliott, M.R.; Napper, S.; Hancock, R.E.; McMaster, W.R. Effect of BMAP-28 antimicrobial peptides on Leishmania major promastigote and amastigote growth: role of leishmanolysin in parasite survival (2011), PLoS Negl. Trop. Dis., 5, e1141.
[Mazumder 2011] Mazumder, S.; Maji, M.; Das, A.; Ali, N. Potency, efficacy and durability of DNA/DNA, DNA/protein and protein/protein based vaccination using gp63 against Leishmania donovani in BALB/c mice (2011), PLoS ONE, 6, e14644.
[Contreras 2010] Contreras, I.; Gomez, M.; Nguyen, O.; Shio, M.; McMaster, R.; Olivier, M. Leishmania-induced inactivation of the macrophage transcription factor AP-1 is mediated by the parasite metalloprotease GP63 (2010), PLoS Pathog., 6, e1001148.
[Castro Neto 2019] Castro Neto, A.L.; Brito, A.N.A.L.M.; Rezende, A.M.; Magalhaes, F.B.; de Melo Neto, O.P. In silico characterization of multiple genes encoding the GP63 virulence protein from Leishmania braziliensis identification of sources of variation and putative roles in immune evasion (2019), BMC Genomics, 20, 118 .
[Marshall 2018] Marshall, S.; Kelly, P.H.; Singh, B.K.; Pope, R.M.; Kim, P.; Zhanbolat, B.; Wilson, M.E.; Yao, C. Extracellular release of virulence factor major surface protease via exosomes in Leishmania infantum promastigotes (2018), Parasit. Vectors, 11, 355 .
[Murase 2018] Murase, L.S.; de Souza, J.V.P.; de Lima Neto, Q.A.; de Mello, T.F.P.; Cardoso, B.M.; Lera-Nonose, D.S.S.L.; Teixeira, J.J.V.; Lonardoni, M.V.C.; Demarchi, I.G. The role of metalloproteases in Leishmania species infection in the New World a systematic review (2018), Parasitology, 145, 1499-1509 .
[Arango Duque 2019] Arango Duque, G.; Jardim, A.; Gagnon, E.; Fukuda, M.; Descoteaux, A. The host cell secretory pathway mediates the export of Leishmania virulence factors out of the parasitophorous vacuole (2019), PLoS Pathog., 15, e1007982 .